EC 3.1.4.4: phospholipase D (BRENDA) (part 20 of 23)

Organic solvents:
- addition of n-hexane/2-octanol to suppress hydrolytic byproduct; Brassica oleracea, Streptomyces spp. [Aurich 2002]
- correlation of enzyme activity and membrane dynamics by monomolecular film technique; Streptomyces chromofuscus [El Kirat 2002]
- benzene (isolation of mutants that maintain their activites after 1 h incubation in benzene); Streptomyces septatus [Uesugi 2007]
- Ethanol (enzyme shows high activity to the non-micelle form of phosphatidylcholine in an aequeous solution containing methanol, ethanol, iso-propanol, or n-propanol); Shewanella sp. [Tsuruta 2007]
- Ethyl acetate (isolation of mutants that maintain 85% of activites after 1 h incubation in ethyl acetate); Streptomyces septatus [Uesugi 2007]
- Glycerol (for measurement of transfer reaction, 2 M included in media to suppress hydrolytic reaction); Brassica oleracea var. capitata [Virto 2000]
- isopropanol (enzyme shows high activity to the non-micelle form of phosphatidylcholine in an aequeous solution containing methanol, ethanol, isopropanol, or n-propanol); Shewanella sp. [Tsuruta 2007]
- Methanol (assay in presence of 50% ethanol); Shewanella sp. [Tsuruta 2007]
- n-propanol (enzyme shows high activity to the non-micelle form of phosphatidylcholine in an aequeous solution containing methanol, ethanol, isopropanol, or n-propanol); Shewanella sp. [Tsuruta 2007]

Crystal structure:
- hanging drop vapour diffusion; Streptomyces antibioticus, Salmonella enterica subsp. enterica serovar Typhimurium [Suzuki 1999, Zhao 1997]
- homology modeling of structure and docking of substrates; Acinetobacter radioresistens [Mao 2017]
- protein forms a barrel-shaped monomer with loosely structured tops. Presence of a-helical and dominant beta-structural elements with tight packing of aromatic residues in the core of the protein; Brassica oleracea [Stumpe 2007]
- strucutre at 2.1 A resolution; Sicarius terrosus [Lajoie 2015]
- tertiary structure and structure comparison; Streptomyces antibioticus [Damnjanovic 2013]

Cloning:
- 17 PLD genes in rice, phylogenetic tree, overview. Analysis of expression patterns of PLD genes in rice cell culture, and roots, leaf sheaths, leaf blades, and immature seeds under normal growth conditions; Oryza sativa [Yamaguchi 2009]
- co-expression of the respective wild-type PLD isoforms or lipase-negative (LN)-PLD1 or LN-PLD2inactive mutants in PLD1 or PLD2 KO mutant cells, respectively; Rattus norvegicus [Haga 2009]
- coexpression of GFP-tagged Rap1 and RFP-tagged PLD1 in COS-1 and HeLa cells showing colocalization is evident on both the plasma membrane and cytoplasmic vesicles; Homo sapiens [Mor 2009]
- coexpression of HA-tagged PLD1 and various epitope-tagged GTPases in HEK-293 cells for interaction analysis, overview; Homo sapiens [Sun 2008]
- DNA and amino acid sequence determination and analysis, sequence comparison and phylogenetic tree, expression analysis and regulation; Saccharomyces cerevisiae, Caenorhabditis elegans, Homo sapiens, Dictyostelium discoideum, Drosophila melanogaster [Raghu 2009]
- expressed as a GFP fusion protein in COS-1 cells that are stimulated with mastoparan; Homo sapiens [Gemeinhardt 2008]
- expressed in Arabidopsis thaliana as a His-tagged fusion protein; Arabidopsis thaliana [Hong 2008a]
- expressed in C-6 glioma cells; Homo sapiens [Idkowiak-Baldys 2009]
- expressed in Escherichia coli; Homo sapiens, Rattus norvegicus, Brassica oleracea, Streptomyces antibioticus, Papaver somniferum, Brassica oleracea var. capitata [Cho 2008, Kuppe 2008, Masayama 2008, Dippe 2009a]
- expression in Drosophila melanogaster; Homo sapiens [Panda 2018]
- expression in Escherichia coli; Salmonella enterica subsp. enterica serovar Typhimurium, Papaver somniferum, Loxosceles intermedia, Rattus norvegicus, Streptomyces mobaraensis [Zhao 1997, Lerchner 2005, Appel 2008, Wang 2006, Ribeiro 2007, Zhou 2018]
- expression in Escherichia coli. Cytotoxicity of protein for host is strictly coorelated to enzyme activity; Streptomyces sp. [Fedeli 2006]
- expression in HEK-293 cell; Homo sapiens [Koch 2006, Lee 2006]
- expression in human embryonic kidney cell; Homo sapiens [Yamada 2006]
- expression in insect SF9 cells; Rattus norvegicus [Min 1998]
- expression in pea leaf; Arabidopsis thaliana [Yamaryo 2008]
- expression in Spodoptera frugiperda; Homo sapiens [Hodgkin 1999]
- expression of EGFP-PLD1 in MIN6N8 cells; Homo sapiens [Ma 2010]
- expression of isozyme PLD2alpha in Escherichia coli; Brassica oleracea [Dippe 2009b]
- expression of isozyme PLD2alpha in HEK-293 cells, overexpression of GFP-tagged isozyme in vitro; Homo sapiens [Wright 2008]
- expression of isozymes PLD1b and PLD2a in HEK-293, HeLa, or undifferentiated PC12 cells; Homo sapiens [Rappley 2009]
- expression of isozymes PLD1beta and PLD2alpha in HEK-293 cells, overexpression of GFP-tagged isozymes in vitro; Homo sapiens [Wright 2008]
- expression of mature-like form of the C2 domain in Escherichia coli; Arabidopsis thaliana [Rahier 2016]
- expression of PLD-PMF in Escherichia coli in a soluble and active form; Streptomyces sp. PMF [Morasso 2009]
- expression of PLD37/18 in Escherichia coli. PLD37 is the N-terminal fragment which contains the active site. PLD18 is the C-terminal fragment which is likely to play a regulatory role. The proteolytically clipped PLD37/18 is more active than the intact enzyme, but is no longer subject to product activation; Streptomyces chromofuscus [Yang 2004]
- expression of protein in Pichia pastoris, expression of mature-like form of the C2 domain in Escherichia coli; Arabidopsis thaliana [Rahier 2016]
- expression of variant PLDgamma2a in Escherichia coli; Arabidopsis thaliana [Qin 2006]
- expression of wild-type and mutant enzymes in Escherichia coli strain BL21(DE3), subcloning in Escherichia coli strain DH5alpha-FT; Streptomyces antibioticus [Damnjanovic 2012]
- full-length enzyme and N-terminally truncated enzyme PLD1 expressed as a maltose binding domain fusion protein; Rattus norvegicus [Henage 2006]
- functional overexpression of isozyme PLDalpha1 in Nicotiana tabacum transgenic plants under the control of the 35S promoter; Arabidopsis thaliana [Hong 2008b]
- functional overexpression of SPO14 in yeast cells deficient in an essential phosphatidylinositol and phosphatidylcholine transfer protein, i.e. sec14-1/cki1DELTA cells, is not sufficient to rescue the alpha-synuclein-induced growth defect; Saccharomyces cerevisiae [Rappley 2009]
- gene HaPLDalpha, cloning from leaf DNA, DNA and amino acid sequence determination and analysis, expression of His-tagged PLDalpha in Escherichia coli; Helianthus annuus [Moreno-Perez 2010]
- gene pld, DNA and amino acid sequence determination and analysis, A1S_2989 locus is predicted to encode a 368-amino-acid protein that contains two putative PLD active-site motifs, a perfect consensus motif spanning amino acid residues 15 to 30 and a nearly perfect match missing a single amino acid within the X6 region of the active-site motif spanning amino acid residues 265 to 279, gene locus A1S_2989 modulates phospholipase D activity; Acinetobacter baumannii [Jacobs 2010]
- gene pld, expression of wild-type and mutant enzymes in Escherichia coli strain BL21(DE3); Streptomyces antibioticus [Damnjanovic 2014]
- gene pld1, in vitro transcription and translation; Danio rerio [Zeng 2009]
- gene pld103, DNA and amino acid sequence determination and analysis, sequence comparisons; Streptomyces racemochromogenes [Nakazawa 2010]
- gene pld2, DNA and amino acid sequence determination and analysis, sequence comparison and phylogenetic tree, expression analysis and regulation; Danio rerio [Raghu 2009]
- gene pldzeta2, expression of isozyme pLDzeta2 in Escherichia coli. Construction of transgenic Arabidopsis thaliana plants expressing the isozyme via transfection by Agrobacterium tumefaciens LBA4404; Arabidopsis thaliana [Taniguchi 2010]
- high-yield expression in Pichia pastoris; Vigna unguiculata [Ben Ali 2007]
- mutants are expressed in Escherichia coli; Streptomyces antibioticus [Masayama 2008, Masayama 2009]
- overexpression in COS-7 cells; Rattus norvegicus [Ueda 2005]
- overexpression in dermal fibroblast; Homo sapiens [Ohguchi 2006]
- overexpression in HL-60 cell; Homo sapiens [Lehman 2006]
- overexpression in SNU 484 cell; Homo sapiens [Cho 2007]
- overexpression of isozymes PLD1 and PLD2 in NIH3T3 cells; Mus musculus [Yoon 2009]
- overexpression of PLD1, PLD2, and their dominant negative forms into Raw 264.7 cells; Mus musculus [Park 2010]
- overexpression of PLD2 in MCF-7 cells, in MTLn3 cells, or in COS-7 cells. In COS-7, cells that show the highest level of PLD2 activity, the Y415 is a prominent phosphorylation site, and JAK3 compensates the negative modulation by EGFR on phosphorylation site Y296. In MCF-7, cells that show the lowest level of PLD2 activity, the converse is the case, with phosphorylation site Y296 unable to compensate the positive modulation by phosphorylation site Y415. PLD2 activity is low in the breast cancer cell line MCF-7 because it is kept downregulated by tyrosyl phosphorylation of Y296 by EGFR kinase, overview; Mus musculus [Henkels 2010]
- overexpression of wild-type and inactive mutant PLD1 in bovine pulmonary artery smooth muscle cells; Homo sapiens [Liu 2008]
- overexpression of wild-type and inactive mutant PLD2 in bovine pulmonary artery smooth muscle cells; Mus musculus [Liu 2008]
- PLD DNA and amino acid sequence determination, comparison, and analysis; Streptomyces cinnamoneus, Streptomyces antibioticus, Streptomyces halstedii, Streptomyces septatus, Streptomyces sp. [Uesugi 2009]
- PLD, DNA and amino acid sequence determination and analysis, phylogenetic analysis, functional expression of PLDalpha in Escherichia coli; Jatropha curcas [Liu 2010]
- PLD2 from PC-3 cells, stable expression of active and inactive HA-tagged PLD2 in EL4 lymphoma cells, i.e. C5 cells, devoid of endogeneous PLD1 and PLD2. Proliferation and Erk activation are unchanged in cells transfected with active PLD2, while proliferation rate is decreased in cells expressing inactive PLD2. Basal tyrosine phosphorylation of focal adhesion kinase is increased in cells expressing active PLD2, as is phosphorylation of Akt; while inactive PLD2 has no effect. Expression of active PLD2 is associated with increased spreading and elongation of cells on tissue culture plastic, whereas inactive PLD2 inhibits cell spreading. Inactive PLD2 also inhibits cell adhesion, migration, and serum-induced invasion. Cells expressing active PLD2 form metastases in syngeneic mice, as do the parental cells, cells expressing inactive PLD2 form fewer metastases than parental cells; Homo sapiens [Knoepp 2008]
- pldA; Pseudomonas aeruginosa [Wilderman 2001]
- recombinantly expressed in Escherchia coli as a His-tagged fusion protein; Streptomyces sp. [Lee 2009a]
- stable expression of PLD2 in Jurkat cells. Overexpression of a dominant negative PLD2 attenuates the early and sustained increase in ERK1/2 phosphorylation induced by PLD2, overview. Phosphorylation of ERK1/2 promoted by PMA-ionomycin in transfected Jurkat cells is inhibited by 1-butanol; Homo sapiens [Hamdi 2008]
- stable expression of PLD2 in T hybridoma 2B4 cell line. Overexpression of a dominant negative PLD2 attenuates the early and sustained increase in ERK1/2 phosphorylation induced by PLD2, overview; Mus musculus [Hamdi 2008]
- the sequence corresponding to the N-terminal 164 amino acids of the full length cDNA of phospholipase Dalpha from tomato fruit is cloned in pET28(b) vector and expressed in Escherichia coli as a His-tagged protein, transient expression of C2-YFP; Solanum lycopersicum [Tiwari 2011]
- three distinct cDNAs for the enzyme: alpha, beta, gamma; Arabidopsis sp. [Pappan 1999]
- transient expression of isozymes PLD1 or PLD2 in MDA-MB-231 cells and various other cancer cell lines, overview. MDA-MB-231 breast cancer cells express predominantly PLD1 protein. Expression of PLD isozymes is downregulated by triptolide at both transcriptional and post-transcriptional levels, overview; Homo sapiens [Kang 2009]
- two distinct cDNAs for the enzyme: type 1, type 2; Oryza sativa [Pappan 1999]
- wild-type PLDbeta, PLDbetacat with a deleted C2 domain, expression in Escherichia coli; Arabidopsis thaliana [Pappan 2004]
- yeast surface display of phospholipase D from Streptomyces chromofuscus on Pichia pastoris strain GS115/pKFS-pldh using a Flo1p anchor attachment signal sequence; Streptomyces chromofuscus [Liu 2014]

Purification:
- complete to homogeneity; Brassica oleracea, Arachis hypogaea, Saccharomyces cerevisiae, Sus scrofa, Streptomyces cinnamoneus, Streptomyces lydicus, Brassica napus [Allgyer 1979, Heller 1974, Abousalham 1995, Pappan 1999, Brown 1995, Okamura 1994, Ogino 1999, Shimbo 1990, Novotna 1999]
- from culture supernatant; Streptomyces sp. NA684 [Matsumoto 2015]
- full-length enzyme and N-terminally truncated enzyme PLD1 expressed as a maltose binding domain fusion protein; Rattus norvegicus [Henage 2006]
- native enzyme 17.4fold by ammonium sulfate fractionation, and cation and anion exchange chromatography; Streptomyces racemochromogenes [Nakazawa 2010]
- native enzyme 4fold from culture supernatant by ammonium sulfate fractionation, dialysis, ultrafiltration, gel filtration and anion exchange chromatography; Streptomyces tendae [Mander 2009]
- native enzyme partially by preparation of the 13000 rpm fraction; Arabidopsis thaliana, Capsella bursa-pastoris [Tanaka 2013]
- native enzyme partially by preparation of the membrane fraction, solubilization with Triton X-100, ammonium sulfate fractionation, and diethylaminoethyl-cellulose chromatography; Brassica oleracea [Tanaka 2013]
- native enzyme partially from cabbage leaves by acetone precipitation; Brassica oleracea [Tanaka 2013]
- native PLDalpha 25fold from six-day post-germinated seeds; Helianthus annuus [Abdelkafi 2011]
- partial; Brassica oleracea, Rattus norvegicus, Vigna radiata, Arachis hypogaea, Homo sapiens, Saccharomyces cerevisiae [Yang 1969, Taki 1981, Herman 1980, Taki 1979, Tzur 1972, Vinggaard 1995, Ella 1995, Ueda 2001]
- partial, recombinant protein; Arabidopsis thaliana [Rahier 2016]
- partial. Enzyme completely loses activity upon dialysis; Brassica juncea [Khatoon 2007]
- purification by Ca2+-mediated hydrophobic interaction chromatography and an anion exchange chromatography; Papaver somniferum, Brassica oleracea var. capitata [Dippe 2009a]
- purification by single calcium-dependent octyl-sepharose chromatography step; Vigna unguiculata [Ben Ali 2007]
- purified from plant proteins by immunoaffinity column chromatography; Arabidopsis thaliana [Hong 2008a]
- recombinant; Papaver somniferum, Arabidopsis thaliana [Lerchner 2005, Pappan 2004]
- recombinant enzyme; Vigna unguiculata, Streptomyces chromofuscus, Rattus norvegicus [El Maarouf 2000, Yang 2003, Wang 2006]
- recombinant enzyme expressed in Escherichia coli; Streptomyces septatus [Uesugi 2005]
- recombinant His-tagged PLDalpha from Escherichia coli by nickel affinity chromatography to homogeneity; Helianthus annuus [Moreno-Perez 2010]
- recombinant His6-tagged PLD1; Rattus norvegicus [Lee 2004]
- recombinant PLD2; Homo sapiens [Lee 2004]

References:
[Yang 1969] Yang, S.F. Phospholipase D from savoy cabbage (1969), Methods Enzymol., 14, 208-210.
[Taki 1981] Taki, T.; Kanfer, J.N. Phospholipase D from rat brain (1981), Methods Enzymol., 71, 746-750.
[Herman 1980] Herman, E.M.; Chrispeels, M.J. Characteristics and subcellular localization of phosphoplipase D and phosphatidic acid phosphatase in mung bean cotyledons (1980), Plant Physiol., 66, 1001-1007.
[Allgyer 1979] Allgyer, T.T.; Wells, M.A. Phospholipase D from savoy cabbage: purification and preliminary kinetic characterization (1979), Biochemistry, 18, 5348-5353.
[Taki 1979] Taki, T.; Kanfer, J.N. Partial purification and properties of a rat brain phospholipase (1979), J. Biol. Chem., 254, 9761-9765.
[Heller 1974] Heller, M.; Mozes, N.; Peri, I.; Maes, E. Phospholipase D from peanut seeds. Final purification and some properties of the enzyme (1974), Biochim. Biophys. Acta, 369, 397-410.
[Tzur 1972] Tzur, R.; Shapiro, B. Purification of phospholipase D from peanuts (1972), Biochim. Biophys. Acta, 280, 290-296.
[Suzuki 1999] Suzuki, A.; Kakuno, K.; Iwasaki, Y.; Yamane, T. Crystallization and preliminary X-ray diffraction studies of phospholipase D from Streptomyces antibioticus (1999), Acta Crystallogr. Sect. D, 55, 317-319.
[Hodgkin 1999] Hodgkin, M.N.; Clark, J.M.; Rose, S.; Saqib, K.; Wakelam, M.J. Characterization of the regulation of phospholipase D activity in the detergent-insoluble fraction of HL60 cells by protein kinase C and small G-proteins (1999), Biochem. J., 339, 87-93.
[Vinggaard 1995] Vinggaard, A.M.; Hansen, H.S. Characterization and partial purification of phospholipase D from human placenta (1995), Biochim. Biophys. Acta, 1258, 169-176.
[Abousalham 1995] Abousalham, A.; Teissere, M.; Gardies, A.M.; Verger, R.; Noat, G. Phospholipase D from soybean (Glycine max L.) suspension-cultured cells: purification, structural and enzymatic properties (1995), Plant Cell Physiol., 36, 989-996.
[Pappan 1999] Pappan, K.; Wang, X. Molecular and biochemical properties and physiological roles of plant phospholipase D (1999), Biochim. Biophys. Acta, 1439, 151-166.
[Min 1998] Min, D.S.; Park, S.K.; Exton, J.H. Characterization of a rat brain phospholipase D isozyme (1998), J. Biol. Chem., 273, 7044-7051.
[Brown 1995] Brown, H.A.; Gutowski, S.; Kahn, R.A.; Sternweis, P.C. Partial purification and characterization of Arf-sensitive phospholipase D from porcine brain (1995), J. Biol. Chem., 270, 14935-14943.
[Okamura 1994] Okamura, S.; Yamashita, S. Purification and characterization of phosphatidylcholine phospholipase D from pig lung (1994), J. Biol. Chem., 269, 31207-31213.
[Ella 1995] Ella, K.M.; Dolan, J.W.; Meier, K.E. Characterization of a regulated form of phospholipase D in the yeast Saccharomyces cerevisiae (1995), Biochem. J., 307, 799-805.
[Zhao 1997] Zhao, Y.; Stuckey, J.A.; Lohse, D.L.; Dixon, J.E. Expression, characterization, and crystallization of a member of the novel phospholipase D family of phosphodiesterases (1997), Protein Sci., 6, 2655-2658.
[Ogino 1999] Ogino, C.; Negi, Y.; Matsumiya, T.; Nakaoka, K.; Kondo, A.; Kuroda, S.; Tokuyama, S.; Kikkawa, U.; Yamane, T.; Fukuda, H. Purification, characterization, and sequence determination of phospholipase D secreted by Streptoverticillium cinnamoneum (1999), J. Biochem., 125, 263-269.
[Shimbo 1990] Shimbo, K.; Yano, H.; Miyamoto, Y. Purification and properties of phospholipase D from Streptomyces lydicus (1990), Agric. Biol. Chem., 54, 1189-1193.
[Novotna 1999] Novotna, Z.; Kas, J.; Daussant, J.; Sajdok, J.; Valentova, O. Purification and characterisation of rape seed phospholipase D (1999), Plant Physiol. Biochem., 37, 531-537.
[Ueda 2001] Ueda, N.; Liu, Q.; Yamanaka, K. Marked activation of the N-acylphosphatidylethanolamine-hydrolyzing phosphodiesterase by divalent cations (2001), Biochim. Biophys. Acta, 1532, 121-127.
[Aurich 2002] Aurich, I.; Durrschmidt, P.; Schierhorn, A.; Ulbrich-Hofmann, R. Production of octadecylphospho-L-serine by phospholipase D (2002), Biotechnol. Lett., 24, 585-590.
[Virto 2000] Virto, C.; Svensson, I.; Adlercreutz, P. Hydrolytic and transphosphatidylation activities of phospholipase D from Savoy cabbage towards lysophosphatidylcholine (2000), Chem. Phys. Lipids, 106, 41-51.
[El Kirat 2002] El Kirat, K.; Besson, F.; Prigent, A.F.; Chauvet, J.P.; Roux, B. Role of calcium and membrane organization on phospholipase D localization and activity. Competition between a soluble and an insoluble substrate (2002), J. Biol. Chem., 277, 21231-21236.
[El Maarouf 2000] El Maarouf, H.; Carriere, F.; Riviere, M.; Abousalham, A. Functional expression in insect cells, one-step purification and characterization of a recombinant phospholipase D from cowpea (Vigna unguiculata L. Walp) (2000), Protein Eng., 13, 811-817.
[Yang 2003] Yang, H.; Roberts, M.F. Phosphohydrolase and transphosphatidylation reactions of two Streptomyces phospholipase D enzymes: Covalent versus noncovalent catalysis (2003), Protein Sci., 12, 2087-2098.
[Wilderman 2001] Wilderman, P.J.; Vasil, A.I.; Johnson, Z.; Vasil, M.L. Genetic and biochemical analyses of a eukaryotic-like phospholipase D of Pseudomonas aeruginosa suggest horizontal acquisition and a role for persistence in a chronic pulmonary infection model (2001), Mol. Microbiol., 39, 291-303.
[Yang 2004] Yang, H.; Roberts, M.F. Expression and characterization of a heterodimer of Streptomyces chromofuscus phospholipase D (2004), Biochim. Biophys. Acta, 1703, 43-51.
[Lerchner 2005] Lerchner, A.; Mansfeld, J.; Schaeffner, I.; Schoeps, R.; Beer, H.K.; Ulbrich-Hofmann, R. Two highly homologous phospholipase D isoenzymes from Papaver somniferum L. with different transphosphatidylation potential (2005), Biochim. Biophys. Acta, 1737, 94-101.
[Lee 2004] Lee, H.Y.; Park, J.B.; Jang, I.H.; Chae, Y.C.; Kim, J.H.; Kim, I.S.; Suh, P.G.; Ryu, S.H. Munc-18-1 inhibits phospholipase D activity by direct interaction in an epidermal growth factor-reversible manner (2004), J. Biol. Chem., 279, 16339-16348.
[Pappan 2004] Pappan, K.; Zheng, L.; Krishnamoorthi, R.; Wang, X. Evidence for and characterization of Ca2+ binding to the catalytic region of Arabidopsis thaliana phospholipase Dbeta (2004), J. Biol. Chem., 279, 47833-47839.
[Uesugi 2005] Uesugi, Y.; Mori, K.; Arima, J.; Iwabuchi, M.; Hatanaka, T. Recognition of phospholipids in Streptomyces phospholipase D (2005), J. Biol. Chem., 280, 26143-26151.
[Henage 2006] Henage, L.G.; Exton, J.H.; Brown, H.A. Kinetic analysis of a mammalian phospholipase D: Allosteric modulation by monomeric GTPases, protein kinase C, and polyphosphoinositides (2006), J. Biol. Chem., 281, 3408-3417.
[Ueda 2005] Ueda, N.; Okamoto, Y.; Morishita, J. N-acylphosphatidylethanolamine-hydrolyzing phospholipase D: a novel enzyme of the beta-lactamase fold family releasing anandamide and other N-acylethanolamines (2005), Life Sci., 77, 1750-1758.
[Yamada 2006] Yamada, Y.; Banno, Y.; Yoshida, H.; Kikuchi, R.; Akao, Y.; Murate, T.; Nozawa, Y. Catalytic inactivation of human phospholipase D2 by a naturally occurring Gly901Asp mutation (2006), Arch. Med. Res., 37, 696-699.
[Ohguchi 2006] Ohguchi, K.; Banno, Y.; Akao, Y.; Nozawa, Y. Involvement of phospholipase D1 in collagen type I production of human dermal fibroblasts (2006), Biochem. Biophys. Res. Commun., 348, 1398-1402.
[Qin 2006] Qin, C.; Li, M.; Qin, W.; Bahn, S.C.; Wang, C.; Wang, X. Expression and characterization of Arabidopsis phospholipase Dgamma 2 (2006), Biochim. Biophys. Acta, 1761, 1450-1458.
[Appel 2008] Appel, M.H.; da Silveira, R.B.; Chaim, O.M.; Paludo, K.S.; Silva, D.T.; Chaves, D.M.; da Silva, P.H.; Mangili, O.C.; Senff-Ribeiro, A.; Gremski, W.; Nader, H.B.; Veiga, S.S. Identification, cloning and functional characterization of a novel dermonecrotic toxin (phospholipase D) from brown spider (Loxosceles intermedia) venom (2008), Biochim. Biophys. Acta, 1780, 167-178.
[Cho 2007] Cho, J.H.; Hong, S.K.; Kim, E.Y.; Park, S.Y.; Park, C.H.; Kim, J.M.; Kwon, O.J.; Kwon, S.J.; Lee, K.S.; Han, J.S. Overexpression of phospholipase D suppresses taxotere-induced cell death in stomach cancer cells (2007), Biochim. Biophys. Acta, 1783, 912-923.
[Tsuruta 2007] Tsuruta, H.; Hayashi, R.; Ohkawa, H.; Ohkatsu, N.; Morimoto, M.; Nishimoto, K.; Santou, S.; Aizono, Y. Characterisitics and gene cloning of phospholipase D of the psychrophile, Shewanella sp. (2007), Biosci. Biotechnol. Biochem., 71, 2534-2542.
[Lehman 2006] Lehman, N.; Di Fulvio, M.; McCray, N.; Campos, I.; Tabatabaian, F.; Gomez-Cambronero, J. Phagocyte cell migration is mediated by phospholipases PLD1 and PLD2 (2006), Blood, 108, 3564-3572.
[Stumpe 2007] Stumpe, S.; Koenig, S.; Ulbrich-Hofmann, R. Insights into the structure of plant alpha-type phospholipase D (2007), FEBS J., 274, 2630-2640.
[Yamaryo 2008] Yamaryo, Y.; Dubots, E.; Albrieux, C.; Baldan, B.; Block, M.A. Phosphate availability affects the tonoplast localization of PLDzeta2, an Arabidopsis thaliana phospholipase D (2008), FEBS Lett., 582, 685-690.
[Khatoon 2007] Khatoon, H.; Talat, S.; Younus, H. Identification and partial characterization of a highly active and stable phospholipase D from Brassica juncea seeds (2007), Int. J. Biol. Macromol., 40, 232-236.
[Wang 2006] Wang, J.; Okamoto, Y.; Morishita, J.; Tsuboi, K.; Miyatake, A.; Ueda, N. Functional analysis of the purified anandamide-generating phospholipase D as a member of the metallo-beta-lactamase family (2006), J. Biol. Chem., 281, 12325-12335.
[Fedeli 2006] Fedeli, C.; Carrea, G.; Monti, D. On the effects of site-specific mutations on activity and expression of the Streptomyces PMF phospholipase D (2006), J. Mol. Catal. B, 41, 1-7.
[Koch 2006] Koch, T.; Wu, D.F.; Yang, L.Q.; Brandenburg, L.O.; Hoellt, V. Role of phospholipase D2 in the agonist-induced and constitutive endocytosis of G-protein coupled receptors (2006), J. Neurochem., 97, 365-372.
[Lee 2006] Lee, C.S.; Kim, I.S.; Park, J.B.; Lee, M.N.; Lee, H.Y.; Suh, P.G.; Ryu, S.H. The phox homology domain of phospholipase D activates dynamin GTPase activity and accelerates EGFR endocytosis (2006), Nat. Cell Biol., 8, 477-484.
[Ben Ali 2007] Ben Ali, Y.; Carriere, F.; Abousalham, A. High-level constitutive expression in Pichia pastoris and one-step purification of phospholipase D from cowpea (Vigna unguiculata L. Walp) (2007), Protein Expr. Purif., 51, 162-169.
[Uesugi 2007] Uesugi, Y.; Arima, J.; Iwabuchi, M.; Hatanaka, T. C-terminal loop of Streptomyces phospholipase D has multiple functional roles (2007), Protein Sci., 16, 197-207.
[Ribeiro 2007] Ribeiro, R.O.; Chaim, O.M.; da Silveira, R.B.; Gremski, L.H.; Sade, Y.B.; Paludo, K.S.; Senff-Ribeiro, A.; de Moura, J.; Chavez-Olortegui, C.; Gremski, W.; Nader, H.B.; Veiga, S.S. Biological and structural comparison of recombinant phospholipase D toxins from Loxosceles intermedia (brown spider) venom (2007), Toxicon, 50, 1162-1174.
[Cho 2008] Cho, E.Y.; Yun, C.H.; Chae, H.Z.; Chae, H.J.; Ahn, T. Lysophosphatidylserine-induced functional switch of human cytochrome P450 1A2 and 2E1 from monooxygenase to phospholipase D (2008), Biochem. Biophys. Res. Commun., 376, 584-589.
[Gemeinhardt 2008] Gemeinhardt, A.; Alfalah, M.; Gueck, T.; Naim, H.; Fuhrmann, H. The influence of linoleic and linolenic acid on activity and intracellular localisation of phospholipase D in COS-1 cells (2008), Biol. Chem., 390, 253-258.
[Kuppe 2008] Kuppe, K.; Kerth, A.; Blume, A.; Ulbrich-Hofmann, R. Calcium-induced membrane microdomains trigger plant phospholipase D activity (2008), ChemBioChem, 9, 2853-2859.
[Masayama 2008] Masayama, A.; Takahashi, T.; Tsukada, K.; Nishikawa, S.; Takahashi, R.; Adachi, M.; Koga, K.; Suzuki, A.; Yamane, T.; Nakano, H.; Iwasaki, Y. Streptomyces phospholipase D mutants with altered substrate specificity capable of phosphatidylinositol synthesis (2008), ChemBioChem, 9, 974-981.
[Lee 2009a] Lee, J.S.; Bat-Ochir, M.; Demirev, A.V.; Nam, D.H. Molecular cloning of the phospholipase D gene from Streptomyces sp. YU100 and its expression in Escherichia coli (2009), J. Microbiol., 47, 116-122.
[Dippe 2009a] Dippe, M.; Ulbrich-Hofmann, R. Substrate specificity in phospholipid transformations by plant phospholipase D isoenzymes (2009), Phytochemistry, 70, 361-365.
[Hong 2008a] Hong, Y.; Pan, X.; Welti, R.; Wang, X. Phospholipase Dalpha3 is involved in the hyperosmotic response in Arabidopsis (2008), Plant Cell, 20, 803-816.
[Masayama 2009] Masayama, A.; Tsukada, K.; Ikeda, C.; Nakano, H.; Iwasaki, Y. Isolation of phospholipase D mutants having phosphatidylinositol-synthesizing activity with positional specificity on myo-inositol (2009), ChemBioChem, 10, 559-564.
[Liu 2008] Liu, Y.; Fanburg, B.L. Phospholipase D signaling in serotonin-induced mitogenesis of pulmonary artery smooth muscle cells (2008), Am. J. Physiol. Lung Cell Mol. Physiol., 295, L471-L478.
[Dippe 2009b] Dippe, M.; Ulbrich-Hofmann, R. Spectrophotometric determination of phosphatidic acid via iron(III) complexation for assaying phospholipase D activity (2009), Anal. Biochem., 392, 169-173.
[Mander 2009] Mander, P.; Simkhada, J.R.; Cho, S.S.; Park, S.J.; Choi, H.S.; Lee, H.C.; Sohng, J.K.; Yoo, J.C. A novel Ca2+-dependent phospholipase D from Streptomyces tendae, possessing only hydrolytic activity (2009), Arch. Pharm. Res., 32, 1461-1467.
[Wright 2008] Wright, M.H.; Farquhar, M.J.; Aletrari, M.O.; Ladds, G.; Hodgkin, M.N. Identification of caspase 3 motifs and critical aspartate residues in human phospholipase D1beta and phospholipase D2alpha (2008), Biochem. Biophys. Res. Commun., 369, 478-484.
[Rappley 2009] Rappley, I.; Gitler, A.D.; Selvy, P.E.; LaVoie, M.J.; Levy, B.D.; Brown, H.A.; Lindquist, S.; Selkoe, D.J. Evidence that alpha-synuclein does not inhibit phospholipase D (2009), Biochemistry, 48, 1077-1083.
[Hamdi 2008] Hamdi, S.M.; Cariven, C.; Coronas, S.; Malet, N.; Chap, H.; Perret, B.; Salles, J.P.; Record, M. Potential role of phospholipase D2 in increasing interleukin-2 production by T-lymphocytes through activation of mitogen-activated protein kinases ERK1/ERK2 (2008), Biochim. Biophys. Acta, 1781, 263-269.
[Raghu 2009] Raghu, P.; Manifava, M.; Coadwell, J.; Ktistakis, N.T. Emerging findings from studies of phospholipase D in model organisms (and a short update on phosphatidic acid effectors) (2009), Biochim. Biophys. Acta, 1791, 889-897.
[Uesugi 2009] Uesugi, Y.; Hatanaka, T. Phospholipase D mechanism using Streptomyces PLD (2009), Biochim. Biophys. Acta, 1791, 962-969.
[Park 2010] Park, S.Y.; Cho, J.H.; Ma, W.; Choi, H.J.; Han, J.S. Phospholipase D2 acts as an important regulator in LPS-induced nitric oxide synthesis in Raw 264.7 cells (2010), Cell. Signal., 22, 619-628.
[Morasso 2009] Morasso, C.; Bellini, T.; Monti, D.; Bassi, M.; Prosperi, D.; Riva, S. Dispersed phantom scatterer technique reveals subtle differences in substrate recognition by phospholipase D inactive mutants (2009), ChemBioChem, 10, 639-644.
[Zeng 2009] Zeng, X.X.; Zheng, X.; Xiang, Y.; Cho, H.P.; Jessen, J.R.; Zhong, T.P.; Solnica-Krezel, L.; Brown, H.A. Phospholipase D1 is required for angiogenesis of intersegmental blood vessels in zebrafish (2009), Dev. Biol., 328, 363-376.
[Haga 2009] Haga, Y.; Miwa, N.; Jahangeer, S.; Okada, T.; Nakamura, S. CtBP1/BARS is an activator of phospholipase D1 necessary for agonist-induced macropinocytosis (2009), EMBO J., 28, 1197-1207.
[Kang 2009] Kang, D.W.; Lee, J.Y.; Oh, D.H.; Park, S.Y.; Woo, T.M.; Kim, M.K.; Park, M.H.; Jang, Y.H.; Min, d.o..S. Triptolide-induced suppression of phospholipase D expression inhibits proliferation of MDA-MB-231 breast cancer cells (2009), Exp. Mol. Med., 41, 678-685.
[Jacobs 2010] Jacobs, A.C.; Hood, I.; Boyd, K.L.; Olson, P.D.; Morrison, J.M.; Carson, S.; Sayood, K.; Iwen, P.C.; Skaar, E.P.; Dunman, P.M. Inactivation of phospholipase D diminishes Acinetobacter baumannii pathogenesis (2010), Infect. Immun., 78, 1952-1962.
[Idkowiak-Baldys 2009] Idkowiak-Baldys, J.; Baldys, A.; Raymond, J.R.; Hannun, Y.A. Sustained receptor stimulation leads to sequestration of recycling endosomes in a classical protein kinase C- and phospholipase D-dependent manner (2009), J. Biol. Chem., 284, 22322-22331.
[Liu 2010] Liu, B.; Yao, L.; Wang, W.; Gao, J.; Chen, F.; Wang, S.; Xu, Y.; Tang, L.; Jia, Y. Molecular cloning and characterization of phospholipase D from Jatropha curcas (2010), Mol. Biol. Rep., 37, 939-946.
[Mor 2009] Mor, A.; Wynne, J.P.; Ahearn, I.M.; Dustin, M.L.; Du, G.; Philips, M.R. Phospholipase D1 regulates lymphocyte adhesion via upregulation of Rap1 at the plasma membrane (2009), Mol. Cell. Biol., 29, 3297-3306.
[Henkels 2010] Henkels, K.M.; Peng, H.J.; Frondorf, K.; Gomez-Cambronero, J. A comprehensive model that explains the regulation of phospholipase D2 activity by phosphorylation-dephosphorylation (2010), Mol. Cell. Biol., 30, 2251-2263.
[Yoon 2009] Yoon, S.H.; Min, d.o..S.; Bae, Y.S. Over-expression of phospholipase D isozymes down-regulates protein kinase CKII activity via proteasome-dependent CKIIbeta degradation in NIH3T3 cells (2009), Mol. Cells, 27, 299-305.
[Knoepp 2008] Knoepp, S.M.; Chahal, M.S.; Xie, Y.; Zhang, Z.; Brauner, D.J.; Hallman, M.A.; Robinson, S.A.; Han, S.; Imai, M.; Tomlinson, S.; Meier, K.E. Effects of active and inactive phospholipase D2 on signal transduction, adhesion, migration, invasion, and metastasis in EL4 lymphoma cells (2008), Mol. Pharmacol., 74, 574-584.
[Hong 2008b] Hong, Y.; Zheng, S.; Wang, X. Dual functions of phospholipase Dalpha1 in plant response to drought (2008), Mol. Plant, 1, 262-269.
[Yamaguchi 2009] Yamaguchi, T.; Kuroda, M.; Yamakawa, H.; Ashizawa, T.; Hirayae, K.; Kurimoto, L.; Shinya, T.; Shibuya, N. Suppression of a phospholipase D gene, OsPLDbeta1, activates defense responses and increases disease resistance in rice (2009), Plant Physiol., 150, 308-319.
[Taniguchi 2010] Taniguchi, Y.Y.; Taniguchi, M.; Tsuge, T.; Oka, A.; Aoyama, T. Involvement of Arabidopsis thaliana phospholipase Dzeta2 in root hydrotropism through the suppression of root gravitropism (2010), Planta, 231, 491-497.
[Sun 2008] Sun, Y.; Fang, Y.; Yoon, M.S.; Zhang, C.; Roccio, M.; Zwartkruis, F.J.; Armstrong, M.; Brown, H.A.; Chen, J. Phospholipase D1 is an effector of Rheb in the mTOR pathway (2008), Proc. Natl. Acad. Sci. USA, 105, 8286-8291.
[Ma 2010] Ma, W.N.; Park, S.Y.; Han, J.S. Role of phospholipase D1 in glucose-induced insulin secretion in pancreatic beta cells (2010), Exp. Mol. Med., 42, 456-464.
[Moreno-Perez 2010] Moreno-Perez, A.J.; Martinez-Force, E.; Garces, R.; Salas, J.J. Phospholipase Dalpha from sunflower (Helianthus annuus): cloning and functional characterization (2010), J. Plant Physiol., 167, 503-511.
[Tiwari 2011] Tiwari, K.; Paliyath, G. Cloning, expression and functional characterization of the C2 domain from tomato phospholipase Dalpha (2011), Plant Physiol. Biochem., 49, 18-32.
[Abdelkafi 2011] Abdelkafi, S.; Abousalham, A. Kinetic study of sunflower phospholipase Dalpha: Interactions with micellar substrate, detergents and metals (2011), Plant Physiol. Biochem., 49, 752-757.
[Nakazawa 2010] Nakazawa, Y.; Sagane, Y.; Kikuchi, T.; Uchino, M.; Nagai, T.; Sato, H.; Toeda, K.; Takano, K. Purification, biochemical characterization, and cloning of phospholipase D from Streptomyces racemochromogenes strain 10-3 (2010), Protein J., 29, 598-608.
[Damnjanovic 2014] Damnjanovic, J.; Nakano, H.; Iwasaki, Y. Deletion of a dynamic surface loop improves stability and changes kinetic behavior of phosphatidylinositol-synthesizing Streptomyces phospholipase D (2014), Biotechnol. Bioeng., 111, 674-682.
[Tanaka 2013] Tanaka, T.; Kida, T.; Imai, H.; Morishige, J.; Yamashita, R.; Matsuoka, H.; Uozumi, S.; Satouchi, K.; Nagano, M.; Tokumura, A. Identification of a sphingolipid-specific phospholipase D activity associated with the generation of phytoceramide-1-phosphate in cabbage leaves (2013), FEBS J., 280, 3797-3809.
[Liu 2014] Liu, Y.; Zhang, T.; Qiao, J.; Liu, X.; Bo, J.; Wang, J.; Lu, F. High-yield phosphatidylserine production via yeast surface display of phospholipase D from Streptomyces chromofuscus on Pichia pastoris (2014), J. Agric. Food Chem., 62, 5354-5360.
[Damnjanovic 2013] Damnjanovic, J.; Iwasaki, Y. Phospholipase D as a catalyst: application in phospholipid synthesis, molecular structure and protein engineering (2013), J. Biosci. Bioeng., 116, 271-280.
[Damnjanovic 2012] Damnjanovic, J.; Takahashi, R.; Suzuki, A.; Nakano, H.; Iwasaki, Y. Improving thermostability of phosphatidylinositol-synthesizing Streptomyces phospholipase D (2012), Protein Eng. Des. Sel., 25, 415-424.
[Zhou 2018] Zhou, W.B.; Gong, J.S.; Hou, H.J.; Li, H.; Lu, Z.M.; Xu, H.Y.; Xu, Z.H.; Shi, J.S. Mining of a phospholipase D and its application in enzymatic preparation of phosphatidylserine (2018), Bioengineered, 9, 80-89 .
[Rahier 2016] Rahier, R.; Noiriel, A.; Abousalham, A. Functional characterization of the N-terminal C2 domain from Arabidopsis thaliana phospholipase Dalpha and Dbeta (2016), BioMed Res. Int., 2016, 2721719 .
[Panda 2018] Panda, A.; Thakur, R.; Krishnan, H.; Naik, A.; Shinde, D.; Raghu, P. Functional analysis of mammalian phospholipase D enzymes (2018), Biosci. Rep., 38, BSR20181690 .
[Lajoie 2015] Lajoie, D.M.; Roberts, S.A.; Zobel-Thropp, P.A.; Delahaye, J.L.; Bandarian, V.; Binford, G.J.; Cordes, M.H. Variable Substrate preference among phospholipase D toxins from sicariid spiders (2015), J. Biol. Chem., 290, 10994-11007 .
[Matsumoto 2015] Matsumoto, Y.; Sugimori, D. Substrate recognition mechanism of Streptomyces phospholipase D and enzymatic measurement of plasmalogen (2015), J. Biosci. Bioeng., 120, 372-379 .
[Mao 2017] Mao, X.; Liu, Q.; Qiu, Y.; Fan, X.; Han, Q.; Liu, Y.; Zhang, L.; Xue, C. Identification of a novel phospholipase D with high transphosphatidylation activity and its application in synthesis of phosphatidylserine and DHA-phosphatidylserine (2017), J. Biotechnol., 249, 51-58 .